(13Z)-docosenoyl-CoA + O2 = (2E,13Z)-docosadienoyl-CoA + H2O2
Rhea reaction RHEA:83059

Participants:
- (13Z)-docosenoyl-CoA [erucoyl-CoA(4−)]: CHEBI:74068; formula C43H72N7O17P3S, charge -4; SMILES CCCCCCCC/C=C\CCCCCCCCCCCC(=O)SCCNC(=O)CCNC(=O)[C@H](O)C(C)(C)COP(=O)([O-])OP(=O)([O-])OC[C@H]1O[C@@H](n2cnc3c(N)ncnc32)[C@H](O)[C@@H]1OP(=O)([O-])[O-]
- O2 [dioxygen]: CHEBI:15379; formula O2, charge 0; SMILES O=O
- (2E,13Z)-docosadienoyl-CoA [(2E,13Z)-docosadienoyl-CoA(4−)]: CHEBI:76391; formula C43H70N7O17P3S, charge -4; SMILES CCCCCCCC/C=C\CCCCCCCCC/C=C/C(=O)SCCNC(=O)CCNC(=O)[C@H](O)C(C)(C)COP(=O)([O-])OP(=O)([O-])OC[C@H]1O[C@@H](n2cnc3c(N)ncnc32)[C@H](O)[C@@H]1OP(=O)([O-])[O-]
- H2O2 [hydrogen peroxide]: CHEBI:16240; formula H2O2, charge 0; SMILES OO
Reaction SMILES (left to right): CCCCCCCC/C=C\CCCCCCCCCCCC(=O)SCCNC(=O)CCNC(=O)[C@H](O)C(C)(C)COP(=O)([O-])OP(=O)([O-])OC[C@H]1O[C@@H](N2C=NC3=C2N=CN=C3N)[C@H](O)[C@@H]1OP(=O)([O-])[O-].O=O>>CCCCCCCC/C=C\CCCCCCCCC/C=C/C(=O)SCCNC(=O)CCNC(=O)[C@H](O)C(C)(C)COP(=O)([O-])OP(=O)([O-])OC[C@H]1O[C@@H](N2C=NC3=C2N=CN=C3N)[C@H](O)[C@@H]1OP(=O)([O-])[O-].[H]OO[H]
Status: approved, chemically balanced.
Gene Ontology function: GO:0120524 long-chain fatty acyl-CoA oxidase activity
Specific form of: a long-chain 2,3-saturated fatty acyl-CoA + O2 = a long-chain (2E)-enoyl-CoA + H2O2 (RHEA:78851)

Enzymes curated in Swiss-Prot (7 proteins, 7 organisms):
- Bos taurus (Bovine): ACOX1, Peroxisomal acyl-coenzyme A oxidase 1 (Q3SZP5; physiological direction left-to-right; by similarity)
- Cavia porcellus (Guinea pig): ACOX1, Peroxisomal acyl-coenzyme A oxidase 1 (Q9Z1N0; physiological direction left-to-right; by similarity)
- Homo sapiens (Human): ACOX1, Peroxisomal acyl-coenzyme A oxidase 1 (Q15067; physiological direction left-to-right; curator inference; PMID:17458872)
- Mus musculus (Mouse): Acox1, Peroxisomal acyl-coenzyme A oxidase 1 (Q9R0H0; physiological direction left-to-right; by similarity)
- Phascolarctos cinereus (Koala): ACOX1, Peroxisomal acyl-coenzyme A oxidase 1 (Q8HYL8; physiological direction left-to-right; by similarity)
- Pongo abelii (Sumatran orangutan) (Pongo pygmaeus abelii): ACOX1, Peroxisomal acyl-coenzyme A oxidase 1 (Q5RC19; physiological direction left-to-right; by similarity)
- Rattus norvegicus (Rat): Acox1, Peroxisomal acyl-coenzyme A oxidase 1 (P07872; physiological direction left-to-right; by similarity)

Literature: PMID:32493774
